 2-isopropylmalate synthase

Organism: Saccharomyces cerevisiae S288C

Reactions catalysed:
2-Isopropylmalic acid + Coenzyme A <=> Acetyl-CoA + Water + α-Ketoisovaleric acid

Subunits:
2-isopropylmalate synthase (LEU4, UniProt P06208), EC 2.3.3.13. Catalyzes the condensation of the acetyl group of acetyl-CoA with 3-methyl-2-oxobutanoate (2-oxoisovalerate) to form 3-carboxy-3-hydroxy-4-methylpentanoate (2-isopropylmalate).
2-isopropylmalate synthase LEU9 (LEU9, UniProt Q12166), EC 2.3.3.13. Catalyzes the condensation of the acetyl group of acetyl-CoA with 3-methyl-2-oxobutanoate (2-oxoisovalerate) to form 3-carboxy-3-hydroxy-4-methylpentanoate (2-isopropylmalate). Redundant to LEU4, responsible of about 20% of alpha-IPMS activity. Involved in leucine synthesis.